Lysosomal thioesterase PPT2 (gene PPT2, UniProt Q9UMR5, HMDBP01051); also called PPT-2, S-thioesterase G14

Organism: Homo sapiens
Type: enzyme
EC: 3.1.2.2
Location: Lysosome
General function: Involved in palmitoyl-(protein) hydrolase activity
Specific function: Removes thioester-linked fatty acyl groups from various substrates including S-palmitoyl-CoA. Has the highest S-thioesterase activity for the acyl groups palmitic and myristic acid followed by other short- and long-chain acyl substrates. However, because of structural constraints, is unable to remove palmitate from peptides or proteins.
Domains: Palm_thioest (PF02089)

Reactions
reaction R01274 (experimental data)

Associated metabolites
Myristic acid; Palmitic acid; Palmityl-CoA; Coenzyme A; Water

Pathways
Fatty acid elongation (map00062); Lysosome (map04142)

Gene Ontology
Biological process: cellular protein modification process
Cellular component: lysosome
Function: hydrolase activity, acting on ester bonds; catalytic activity; hydrolase activity; thiolester hydrolase activity; palmitoyl-(protein) hydrolase activity
Molecular function: palmitoyl-(protein) hydrolase activity
Process: metabolic process; macromolecule metabolic process; macromolecule modification; protein modification process

References
PMID 14574404, PMID 14702039, PMID 15489334, PMID 11230166, PMID 14656967, PMID 14759258, PMID 9341199, PMID 10417332, PMID 12855696, PMID 10051407